Reaction: beta-sitostenone (MNXM1370926) = 3-oxo-24-ethyl-cholest-5-ene (MNXM8121)
Mass and charge balanced.
Compounds:
- beta-sitostenone (MNXM1370926; chebi:68105), C29H48O, charge 0, SMILES CC[C@H](CC[C@@H](C)[C@H]1CC[C@H]2[C@@H]3CCC4=CC(=O)CC[C@]4(C)[C@H]3CC[C@]12C)C(C)C
- 3-oxo-24-ethyl-cholest-5-ene (MNXM8121; metacycM:CPD-13793), C29H48O, charge 0, SMILES CC[C@H](CC[C@@H](C)[C@H]1CC[C@H]2[C@@H]3CC=C4CC(=O)CC[C@]4(C)[C@H]3CC[C@]12C)C(C)C

The same reaction in each source database:
- MetaCyc: 3-oxo-24-ethyl-cholest-5-ene => 3-oxo-24-ethyl-cholest-4-ene
- ModelSEED: 3-oxo-24-ethyl-cholest-5-ene = 3-oxo-24-ethyl-cholest-4-ene

Names: 3-oxo-24-ethyl-cholest-5-ene isomerase; RXN-12790.c; steroid Delta-isomerase
EC numbers: 5.3.3.1 (steroid Delta-isomerase)
Source identifiers: MetaCyc RXN-12790, ModelSEED rxn23185
MetaNetX MNXR117755
